Organisms with evidence: Homo sapiens
Source: MetaCyc
The source copy stores no step order; order and directions below are inferred from shared metabolites.

Reactions in order:
1. progesterone + a reduced [NADPH-hemoprotein reductase] + oxygen => 11-deoxycorticosterone + an oxidized [NADPH-hemoprotein reductase] + H2O (EC 1.14.14.16)
   enzyme: progesterone 21-hydroxylase [Homo sapiens], encoded by CYP21A2 (P08686); located in membrane, endoplasmic reticulum
2. 11-deoxycorticosterone => 11-deoxycorticosterone [out]
   no enzyme is linked to this step in the database
3. 11-deoxycorticosterone + 2 reduced  adrenodoxin + oxygen + 2 H+ => corticosterone + H2O + 2 oxidized adrenodoxin (EC 1.14.15.4)
   enzyme: cyp11B1 [Homo sapiens], encoded by CYP11B1 (P15538); located in membrane, mitochondrion
   enzyme: 11-deoxycorticosterone hydroxylase [Homo sapiens], encoded by CYP11B2 (P19099); located in membrane, mitochondrion
   follows step 1
4. corticosterone + oxygen + 2 reduced  adrenodoxin + 2 H+ => 18-hydroxycorticosterone + H2O + 2 oxidized adrenodoxin (EC 1.14.15.5)
   enzyme: corticosterone 18-hydroxylase [Homo sapiens], encoded by CYP11B2 (P19099); located in membrane, mitochondrion
   enzyme: Cytochrome P450 11B2, mitochondrial [Homo sapiens], encoded by CYP11B2 (P19099); located in membrane, mitochondrion
5. 18-hydroxycorticosterone + 2 reduced  adrenodoxin + 2 H+ + oxygen => 2 H2O + aldosterone + 2 oxidized adrenodoxin (EC 1.14.15.5)
   enzyme: 18-hydroxycorticosterone 18-methyl oxidase [Homo sapiens], encoded by CYP11B2 (P19099); located in membrane, mitochondrion

Genes (3): CYP21A2, CYP11B1, CYP11B2

This is the pathway mineralocorticoid biosynthesis

Identifier: PWY66-382
Synonyms: aldosterone biosynthesis; corticosterone biosynthesis
Pathway class: Hormone, Neurotransmitter, and Signaling Molecule Biosynthesis
Part of: superpathway of steroid hormone biosynthesis
Expected taxonomic range: Mammalia
